Ortholog: isoprene-epoxide---glutathione S-transferase
KEGG ortholog K21106
Symbol: isoI
EC: 4.4.1.34

Functional classification
* KEGG Orthology (KO) > Not Included in Pathway or Brite > Unclassified: metabolism > Enzymes with EC numbers
* Enzymes > 4. Lyases > 4.4  Carbon-sulfur lyases > 4.4.1  Carbon-sulfur lyases (only sub-subclass identified to date) > 4.4.1.34  isoprene-epoxide---glutathione S-transferase

Cross-references
* COG: COG0625

References
* van Hylckama Vlieg JE et al. Characterization of the gene cluster involved in isoprene metabolism in Rhodococcus sp. strain AD45. J Bacteriol 182:1956-63 (2000) doi:10.1128/JB.182.7.1956-1963.2000
* van Hylckama Vlieg JE et al. Purification of a glutathione S-transferase and a glutathione conjugate-specific dehydrogenase involved in isoprene metabolism in Rhodococcus sp. strain AD45. J Bacteriol 181:2094-101 (1999) doi:10.1128/JB.181.7.2094-2101.1999
